Reaction: beta-D-glucoside glucohydrolase
KEGG reaction R10035

## Equation
Dhurrin + H2O <=> (S)-4-Hydroxymandelonitrile + beta-D-Glucose

## Compounds
* H2O (C00001, H2O)
* beta-D-Glucose (C00221, C6H12O6)
* (S)-4-Hydroxymandelonitrile (C03742, C8H7NO2)
* Dhurrin (C05143, C14H17NO7)

## Substrate-product pairs
* (S)-4-Hydroxymandelonitrile / Dhurrin (RC00397)
* beta-D-Glucose / Dhurrin (RC00746)

## Pathways
* Cyanoamino acid metabolism (map00460)
* Metabolic pathways (map01100)

## Enzymes
* beta-glucosidase (EC 3.2.1.21)

## Orthologs
* beta-glucosidase (K01188): Arabidopsis BGLU11, BGLU40, BGLU1, BGLU4, BGLU5, BGLU6, BGLU21, BGLU22, ATA27, BGLU14, BGLU33, BGLU15, BGLU28, BGLU29, BGLU17, PEN2, BGLU25, PYK10, BGLU19, AT3G47050, BGLU27, BGLU16, DIN2, BGLU7, BGLU8, BGLU3, BGLU9, BGLU10, BGLU2, BGLU31, BGLU32, BGLU24, BGLU42, BGLU12, BGLU13, BGLU41
* beta-glucosidase (bglX, K05349): Arabidopsis AT3G47000, AT3G47010, AT3G47040, AT5G04885, AT5G20940, AT5G20950; E. coli bglX
* beta-glucosidase (bglB, K05350): human GBA3; Arabidopsis BGLU45, BGLU46, BGLU43, BGLU44, BGLU47
